Compound: Neuropeptide gamma
KEGG compound C16096

## Properties
* Sequence: Asp Ala Gly His Gly Gln Ile Ser His Lys Arg His Lys Thr Asp Ser Phe Val Gly Leu Met-NH2
* Type: Peptide
* Organism: Homo sapiens

## Pathways
* Neuroactive ligand signaling (map04082)

## Classification
* Bioactive peptides > Neuropeptides > Tachykinin

## Cross-references
* PubChem: 47205406
* ChEBI: 80310
* NIKKAJI: J380.107A
